A biochemical reaction

Equation:
Trichloroethene + Oxygen + H2O + NADH + H+ <=> Glyoxylate + 3 Hydrochloric acid + NAD+

Compounds:
- H2O (C00001, H2O)
- NAD+ (C00003, C21H28N7O14P2)
- NADH (C00004, C21H29N7O14P2)
- Oxygen (C00007, O2)
- Glyoxylate (C00048, C2H2O3)
- H+ (C00080, H)
- Hydrochloric acid (C01327, HCl)
- Trichloroethene (C06790, C2HCl3)

Substrate-product pairs:
- NAD+ / NADH (RC00001)
- Glyoxylate / Trichloroethene (RC03011)

Pathways:
- Chloroalkane and chloroalkene degradation (map00625)

This reaction is trichloroethene,NADH:oxygen oxidoreductase (glyoxylate-forming).
KEGG reaction R09151

Enzymes:
- toluene dioxygenase (EC 1.14.12.11)

Orthologs:
- benzene/toluene/chlorobenzene dioxygenase subunit alpha (todC1, bedC1, K03268)
- benzene/toluene/chlorobenzene dioxygenase subunit beta (todC2, bedC2, K16268)
- benzene/toluene/chlorobenzene dioxygenase ferredoxin component (todB, tcbAc, K18089)
- benzene/toluene/chlorobenzene dioxygenase ferredoxin reductase component (todA, tcbAd, K18090)

Comment:
- dioxygenase (distinct from R09141+R09144)
- requiring ferredoxin and ferredoxin reductase (ec 1.18.1.3)
